Drug: Vociprotafib (USAN/INN)
KEGG drug D12799

Properties:
* Formula: C20H27ClN6O2S
* Exact mass: 450.1605
* Mol weight: 450.99

Efficacy:
* Antineoplastic, Protein tyrosine phosphatase inhibitor

Targets:
* PTPN11

Pathways of the targets:
* Ras signaling pathway (hsa04014)
* Efferocytosis (hsa04148)
* Leukocyte transendothelial migration (hsa04670)

Classification:
* Target-based classification of drugs > Enzymes > Hydrolases (EC3) > Phosphatases > PTPN11

Cross-references:
* CAS: 2172652-48-9
* PubChem: 497621212
